Organism: Homo sapiens
Source: LRdb, functional category of intercellular communication

Members (494):
- 2, ADCYAP1, ADIPOQ, ADM, ADM2, AFDN, AGRP, AGT, AMELX, AMELY, AMH, ANGPT1, ANGPT2, ANGPT4, ANGPTL1, ANGPTL3, ANOS1, ANXA1, APLN, APOB, APOD, APOE, AREG, ARTN, AVP, AZGP1, BDNF, BMP10, BMP15, BMP2, BMP4, BMP5, BMP6, BMP7, BST2, BTC, C1QTNF1, C1QTNF5, C4B, CALCA, CALCB, CALR, CCK, CCL1, CCL11, CCL13, CCL14, CCL15, CCL16, CCL17
- CCL18, CCL19, CCL2, CCL20, CCL21, CCL22, CCL23, CCL24, CCL25, CCL26, CCL27, CCL28, CCL3, CCL3L1, CCL4, CCL5, CCL7, CCL8, CCN1, CCN2, CCN3, CD160, CD177, CD1D, CD200, CD274, CD34, CD40LG, CD48, CD52, CD59, CD5L, CD6, CD70, CD80, CD99, CEACAM5, CEACAM6, CEACAM8, CGA, CGN, CHAD, CKLF, CLCF1, CLEC2A, CLEC2B, CNTN2, CNTN4, CORT, CP
- CRH, CSF1, CSF2, CSF3, CSH1, CTF1, CX3CL1, CXCL1, CXCL10, CXCL11, CXCL12, CXCL13, CXCL2, CXCL3, CXCL5, CXCL6, CXCL8, CXCL9, DCN, DEFB1, DEFB103B, DEFB106B, DEFB4A, DHH, DKK1, DKK2, DLK1, DLK2, DLL1, DLL3, DLL4, DSC1, DSC2, DSC3, EBI3, EDA, EDIL3, EDN1, EDN2, EDN3, EFEMP1, EFEMP2, EFNA1, EFNA2, EFNA3, EFNA4, EFNA5, EFNB1, EFNB2, EFNB3
- EGF, EPO, EREG, FASLG, FBLN1, FBLN2, FCN2, FGF1, FGF10, FGF11, FGF12, FGF13, FGF14, FGF16, FGF17, FGF18, FGF19, FGF2, FGF20, FGF21, FGF22, FGF23, FGF3, FGF4, FGF5, FGF6, FGF7, FGF8, FGF9, FGL1, FLT3LG, FSHB, FYN, GAL, GALP, GAS6, GAST, GCG, GDF11, GDF2, GDF5, GDF6, GDF7, GDF9, GDNF, GH1, GH2, GHRH, GHRL, GIP
- GNRH1, GNRH2, GPHA2, GPI, GRP, GUCA2A, GUCA2B, HBEGF, HCRT, HGF, HLA-A, HLA-B, HLA-C, HLA-E, HLA-F, HLA-G, HP, IAPP, ICAM1, ICAM2, ICAM3, ICAM4, ICAM5, IFNA10, IFNA13, IFNA14, IFNA16, IFNA17, IFNA2, IFNA21, IFNA4, IFNA5, IFNA6, IFNA7, IFNA8, IFNB1, IFNG, IFNL1, IFNL2, IFNL3, IFNW1, IGF1, IGF2, IGFL1, IGFL2, IGFL3, IHH, IL10, IL11, IL12A
- IL12B, IL13, IL15, IL16, IL17A, IL17B, IL17F, IL18, IL19, IL1A, IL1B, IL1F10, IL1RN, IL2, IL20, IL21, IL22, IL23A, IL24, IL25, IL27, IL3, IL31, IL34, IL4, IL5, IL6, IL7, IL9, INHA, INHBA, INHBB, INHBC, INHBE, INS, INSL3, INSL5, JAG1, JAG2, KISS1, KITLG, KNG1, L1CAM, LACRT, LAMA1, LAMA2, LAMA3, LAMA5, LAMB1, LAMB2
- LAMC2, LEFTY2, LEP, LGALS1, LGALS3BP, LGALS8, LGALS9, LHB, LIF, LPA, LTA, LTB, LTBP3, MDK, MEPE, MFAP2, MFGE8, MIA, MICA, MICB, MLN, MST1, MSTN, MYOC, NDP, NECTIN2, NGF, NID1, NID2, NLGN1, NLGN2, NLGN3, NMB, NMS, NMU, NODAL, NPB, NPFF, NPNT, NPPA, NPPB, NPPC, NPS, NPVF, NPW, NPY, NRG1, NRG2, NRG3, NRG4
- NRTN, NTF3, NTF4, NTN1, NTN3, NTN4, NTNG2, NTS, NXPH1, NXPH2, NXPH3, OBP2A, OLFM2, ORM1, OSM, OSTN, OXT, PCSK9, PDCD1LG2, PDGFA, PDGFB, PDGFC, PDGFD, PDYN, PECAM1, PENK, PF4, PGF, PIP, PLG, PMCH, PNOC, PODXL2, POMC, PPBP, PPY, PRL, PRLH, PRND, PROK1, PROK2, PSPN, PTH, PTH2, PTHLH, PTN, PYY, QRFP, RAET1E, RARRES2
- RBP3, RELN, RGMA, RLN1, RLN2, RLN3, RPH3A, RSPO1, RSPO2, RSPO3, RSPO4, S100A8, S100A9, SAA1, SCGB1A1, SCGB3A1, SCGB3A2, SCT, SEMA3A, SEMA3B, SEMA3C, SEMA3D, SEMA3E, SEMA3F, SEMA3G, SEMA4B, SEMA5A, SEMA6D, SEMA7A, SFTPA1, SFTPD, SHH, SLIT1, SLIT2, SLIT3, SOST, SPP1, SST, TAC1, TAC3, TAC4, TF, TG, TGFA, TGFB1, TGFB2, TGFB3, THBS1, THBS2, THPO
- TNC, TNF, TNFSF10, TNFSF11, TNFSF12, TNFSF13, TNFSF13B, TNFSF14, TNFSF15, TNFSF18, TNFSF4, TNFSF8, TNFSF9, TP53, TRH, TSHB, TSLP, UCN, UCN2, UCN3, ULBP2, UTS2, UTS2B, VCAM1, VCAN, VEGFA, VEGFB, VEGFC, VIP, VTN, VWF, WNT1, WNT11, WNT2, WNT2B, WNT3, WNT3A, WNT4, WNT5A, WNT7A, WNT7B, XCL1, XCL2, ZP3

Category: ligand